Pathway figure: Change in the profile of proteins and mRNAs of molecular factors in the primary tumor of the kidney and its metastatic sites
Paper: Molecular Protein and Expression Profile in the Primary Tumors of Clear Cell Renal Carcinoma and Metastases. Liudmila V. Spirina, et al. Cells. 2020 Jul;9(7):1680. PMC7408457, F2
Automatic matches of the figure's words to Homo sapiens gene names (unchecked): INS, PTEN, MTOR

Caption: Change in the profile of proteins and mRNAs of molecular factors in the primary tumor of the kidney and its metastatic sites. Note: Arrows indicate changes in the studied factors. We found a decrease in HIF-1, CAIX, PTEN, phospho-AKT content and RNA levels of VEGFR2 and m-TOR in metastases compared to the primary tumors. NF-κB p50, NF-κB p65, HIF-2, VEGF VEGFR2 and m-TOR protein contents and HIF-1, CAIX, PTEN and PDK RNA levels were enhanced in secondary cancer lesions. Indicators with change in opposite direction are highlighted in bold. Proteins level and mRNA alterations show the specific trend in biological features of primary tumors and metastases. Despite the reduction in mRNA levels of VEGFR2 and m-TOR, the protein contents of these molecular factors increased. The HIF-1 and PTEN protein levels showed the opposite trend. The kidney cancer aggressiveness is associated with the overactivation of AKT/mTOR signaling pathway and excess of tyrosine kinase receptors.
